PCDHB5 (protocadherin beta 5)
Signalling relations curated in SPIKE. Organism: Homo sapiens.

Interacts with: DGKB (Y2H) [PMID 17145710, 17353931]